EGFR and PI3K signaling pathways in CRC
Signaling pathways involved in colorectal cancer progression. Zahra Koveitypour, et al. Cell Biosci. 2019;9:97. PMC6889432, Fig. 1

EGFR and PI3K signaling pathways in CRC. The binding of EGF to the extracellular domain of EGFR, induces dimerization, and activation of intrinsic kinase activity. The proteins, those are recruited to active EGFR include a number of Src homology 2 (SH2) proteins. One of the adaptor proteins, GRB2 recruits SOS to the membrane. SOS activates GDP/GTP exchange which recruits RAF to the membrane. RAF phosphorylates MEKs, which then activates the extracellular signal regulated kinase (ERK). Phosphorylated ERK translocates to nucleus and activates transcription factors leading to expression of the target genes such as c-FOS, c-JUN and myc []. GRB2 recruits PI3Ks, another major mediator of EGFR signaling pathway. PI3Ks converts PIP2 to PIP3. PIP3 binds to PH domain of AKT and recruits it to plasma membrane. PDK1 phosphorylates AKT which in turn regulates the activity of various proteins that mediate cell survival. Activated AKT inhibits TSC2 via phosphorylation. Inactive TSC1/2 is unable to bind RAS homolog enriched in brain (RHEB), which subsequently enables its activation of mTORC1 at the surface of lysosome. Upon activation, mTORC1 regulates many cellular functions, such as cell growth, protein synthesis and autophagy via S6 kinase (S6K; RPS6K) and eukaryotic translation initiation factor 4E-binding protein 1 (4E-BP1; EIF4EBP1) []

Candidate Homo sapiens genes, from OCR of the figure and alias matching: EGF, PTEN, EGFR, PDK1, GRB2, TSC2, TSC1, RHEB, MYC, MTOR, ELF4
